D-altrose
Danio rerio, Comparative Toxicogenomics Database, MeSH C576314

Effects on cell and tissue processes:
- [bisphenol A affects carbohydrate metabolic process] which affects the abundance of D-altrose, in Tissues (PMID 36152365)
- [bisphenol AF affects carbohydrate metabolic process] which affects the abundance of D-altrose, in Tissues (PMID 36152365)
- [bisphenol B affects carbohydrate metabolic process] which affects the abundance of D-altrose, in Tissues (PMID 36152365)
- [bisphenol S affects carbohydrate metabolic process] which affects the abundance of D-altrose, in Tissues (PMID 36152365)
